Type: protein
Organism: Homo sapiens

Targets:
1. [this protein] up-regulates Proliferation (phenotype) (indirect). PMID 17494859
2. [this protein] down-regulates Differentiation (phenotype) (indirect). PMID 17494859
3. [this protein] up-regulates the activity of EP300 by binding. PMID 12569362
4. [this protein] up-regulates the activity of MYBBP1A by binding. PMID 12569362

Regulator: MN1
Identifier: Q10571
Protein name: Transcriptional activator MN1